HNRNPA3 (heterogeneous nuclear ribonucleoprotein A3)
Signalling relations curated in SPIKE. Organism: Homo sapiens.

Member of: capped, methylated pre-mRNP:CBC complex (complex); Spliceosomal E Complex (complex); Spliceosomal active C complex with lariat containi (complex)
Upstream: MYC activates (+) HNRNPA3 by transcription regulation. MYC putative target genes [Zeller 2006, PMID 17093053]
Upstream: E2F1 activates (+) HNRNPA3 by transcription regulation [Liontos 2009, PMID 19541929] [Li 2006, PMID 17001603]
Interacts with: POLR1E (IP) [PMID 17353931]; TOP1 (Y2H) [PMID 17145710]; PUF60 (IP) [PMID 17353931]; CNBP (IP) [PMID 17353931]; RIPK2 (IP) [PMID 17353931]; ARHGDIA (IP) [PMID 17353931]; SF3A2 [PMID 17332742]; ATG12 (IP) [PMID 17353931]